Biotin biosynthesis in Nitrosospira multiformis (strain ATCC 25196 / NCIMB 11849 / C 71)

Class: Cofactor biosynthesis

Member: Malonyl-[acyl-carrier protein] O-methyltransferase, gene bioC (Nmul_A1132), UniProt Q2Y9Y6, EC 2.1.1.197
  malonyl-[ACP] + S-adenosyl-L-methionine = malonyl-[ACP] methyl ester + S-adenosyl-L-homocysteine [RHEA:17105]
  Evidence for the pathway: by sequence model
Member: 8-amino-7-oxononanoate synthase, gene bioF (Nmul_A1130), UniProt Q2Y9Y8, EC 2.3.1.47
  6-carboxyhexanoyl-[ACP] + L-alanine + H(+) = (8S)-8-amino-7-oxononanoate + holo-[ACP] + CO2 [RHEA:42288]
  Cofactors: pyridoxal 5'-phosphate
  Evidence for the pathway: by sequence model
Member: Pimeloyl-[acyl-carrier protein] methyl ester esterase, gene bioH (Nmul_A1131), UniProt Q2Y9Y7, EC 3.1.1.85
  6-carboxyhexanoyl-[ACP] methyl ester + H2O = 6-carboxyhexanoyl-[ACP] + methanol + H(+) [RHEA:42700]
  Location: Cytoplasm
  Evidence for the pathway: by sequence model

Sub-pathway: biotin from 7,8-diaminononanoate
Step 1 of 2: ATP-dependent dethiobiotin synthetase BioD, gene bioD (Nmul_A1133), UniProt Q2Y9Y5, EC 6.3.3.3
  (7R,8S)-7,8-diammoniononanoate + CO2 + ATP = (4R,5S)-dethiobiotin + ADP + phosphate + 3 H(+) [RHEA:15805]
  Cofactors: Mg(2+)
  Location: Cytoplasm
  Function: Catalyzes a mechanistically unusual reaction, the ATP-dependent insertion of CO2 between the N7 and N8 nitrogen atoms of 7,8-diaminopelargonic acid (DAPA, also called 7,8-diammoniononanoate) to form a ureido ring.
  Evidence for the pathway: by sequence model
Step 2 of 2: Biotin synthase, gene bioB (Nmul_A1129), UniProt Q2Y9Y9, EC 2.8.1.6
  (4R,5S)-dethiobiotin + (sulfur carrier)-SH + 2 reduced [2Fe-2S]-[ferredoxin] + 2 S-adenosyl-L-methionine = (sulfur carrier)-H + biotin + 2 5'-deoxyadenosine + 2 L-methionine + 2 oxidized [2Fe-2S]-[ferredoxin] [RHEA:22060]
  Cofactors: [4Fe-4S] cluster, [2Fe-2S] cluster
  Function: Catalyzes the conversion of dethiobiotin (DTB) to biotin by the insertion of a sulfur atom into dethiobiotin via a radical-based mechanism.
  Evidence for the pathway: by sequence model
